Organism: Lactobacillus reuteri JCM 1112
Source: RegPrecise 3
Regulator type: Transcription factor
Regulation mode: repressor
Size: 4 genes in 1 operons
Method: comparative genomics reconstruction; positions are relative to the first gene's start codon

Regulated operons:
- araE-araK-araD-araA. Site: TGATTTATCCGTACAAATAT at -103 (score 6.4). Genes: araE (LAR_0467): L-arabinose-proton symporter; araK (LAR_0468): Ribulokinase (EC 2.7.1.16); araD (LAR_0469): L-ribulose-5-phosphate 4-epimerase (EC 5.1.3.4); araA (LAR_0470): L-arabinose isomerase (EC 5.3.1.4).

Regulon: AraR regulon
Biological process: Arabinose utilization
Effector: Arabinose
Regulator family: GntR/Others
Regulator locus tag: LAR_0473
Regulog: AraR - Lactobacillaceae
